Target: EFR3A
Organism: Homo sapiens
Identifier: Q14156
Protein name: Protein EFR3 homolog A

Regulation collected from pathway and interaction resources:
- AR (Androgen receptor) regulates transcription of EFR3A [HTRIdb; PMID 20610535]

Intercellular roles and location: intracellular, plasma membrane, receptor